DSE: pathway-derived functional interactions
Reactome functional interaction network. Organism: Homo sapiens.

- DSE acts on [catalysis] BCAN, BGN, CSPG4, CSPG5, DCN, NCAN, VCAN.